Simplified SPB structure
Orderly assembly underpinning built-in asymmetry in the yeast centrosome duplication cycle requires cyclin-dependent kinase. Marco Geymonat, et al. eLife. 2020;9:e59222. PMC7470843, SF1_1

Cartoon outlining key layers and sublayers making up the SPB (left) and their correspondence to the summary structure (right) used to describe landmark events in the SPB duplication pathway () and SPB 3-D realignment throughout.
